MNXR153977: Hydroxylation of 3-nonaaprenyl-4-hydroxybenzoate (NADP)

Reaction: 3-Nonaprenyl-4,5-dihydroxybenzoate + NADP(+) + H2O = 3-Nonaprenyl-4-hydroxybenzoate + O2 + NADPH
Not balanced or not checked.
Compounds:
- 3-Nonaprenyl-4,5-dihydroxybenzoate (MNXM1091858; biggM:3npdhb)
- NADP(+) (MNXM5; chebi:58349), C21H25N7O17P3, charge -3, SMILES NC(=O)C1=CC=C[N+]([C@@H]2O[C@H](COP(=O)([O-])OP(=O)([O-])OC[C@H]3O[C@@H](N4C=NC5=C4N=CN=C5N)[C@H](OP(=O)([O-])[O-])[C@@H]3O)[C@@H](O)[C@H]2O)=C1
- H2O (WATER; mnx:WATER), H2O, charge 0, SMILES [H]O[H]
- 3-Nonaprenyl-4-hydroxybenzoate (MNXM1091859; biggM:3nphb)
- O2 (MNXM735438; chebi:15379), O2, charge 0, SMILES O=O
- NADPH (MNXM738702; chebi:57783), C21H26N7O17P3, charge -4, SMILES NC(=O)C1=CN([C@@H]2O[C@H](COP(=O)([O-])OP(=O)([O-])OC[C@H]3O[C@@H](N4C=NC5=C4N=CN=C5N)[C@H](OP(=O)([O-])[O-])[C@@H]3O)[C@@H](O)[C@H]2O)C=CC1

The same reaction in each source database:
- BiGG 3NPHBH2_m (Hydroxylation of 3-nonaaprenyl-4-hydroxybenzoate (NADP)): H2O H2O + Nicotinamide adenine dinucleotide phosphate + 3-Nonaprenyl-4,5-dihydroxybenzoate = H+ + Nicotinamide adenine dinucleotide phosphate - reduced + O2 O2 + 3-Nonaprenyl-4-hydroxybenzoate
